Published model T_Maritima: Citric Acid Cycle
Organism: Thermotoga maritima MSB8
8 reactions and 13 genes.
The model file names no subsystems; reactions are grouped by the subsystem or pathway that their identifiers have in BiGG, VMH, KEGG or MetaCyc, so a group may be only a fragment of its pathway.

reaction | equation | compartment | EC | gene rule | PMID
succinate dehydrogenase | Flavin adenine dinucleotide oxidized + Succinate <-> Flavin adenine dinucleotide reduced + Fumarate | cytoplasm | 1.3.5.1 | TM_0428 and TM_0427 | -
fumarase | Fumarate + H2O <-> L-Malate | cytoplasm | 4.2.1.2 | TM_0540 and TM_0541 | -
malate dehydrogenase | L-Malate + Nicotinamide adenine dinucleotide <-> H+ + Nicotinamide adenine dinucleotide - reduced + Oxaloacetate | cytoplasm | 1.1.1.299, 1.1.1.37 | TM_1867 | -
citrate synthase | Acetyl-CoA + H2O + Oxaloacetate -> Citrate + Coenzyme A + H+ | cytoplasm | 2.3.3.1, 2.3.3.16, 2.3.3.3 | TM_0290 | -
aconitase | Citrate <-> Isocitrate | cytoplasm | 4.2.1.3 | TM_0291 and TM_0292 | -
isocitrate dehydrogenase (NADP) | Isocitrate + Nicotinamide adenine dinucleotide phosphate <-> 2-Oxoglutarate + CO2 + Nicotinamide adenine dinucleotide phosphate - reduced | cytoplasm | 1.1.1.42 | TM_1148 | -
ferredoxin oxidoreductase | 2-Oxoglutarate + Coenzyme A + ferredoxin (oxidized form 4:2) -> CO2 + ferredoxin (reduced form 4:2) + H+ + Succinyl-CoA | cytoplasm | - | (TM_1164 and TM_1165) or (TM_0405 and TM_0406) | -
succinyl-CoA synthetase (ADP-forming) | ATP + Coenzyme A + Succinate <-> ADP + Phosphate + Succinyl-CoA | cytoplasm | 6.2.1.5 | - | -

Genes: TM_0291, TM_0292, TM_0290, TM_0540, TM_0541, TM_1148, TM_1867, TM_1164, TM_1165, TM_0405, TM_0406, TM_0428, TM_0427